Regulated entity: SYN1
Type: protein
Organism: Homo sapiens
Identifier: P17600
Protein name: Synapsin-1

Curated causal relations that act on it:
- CDK5 (Cyclin-dependent kinase 5) up-regulates SYN1 by phosphorylation at Ser553 (ARPPASPsPQRQAGP), Ser551 (PAARPPAsPSPQRQA).
  Evidence (PMID 10880969; Homo sapiens): Synapsin i (syni), a major sv phosphoprotein involved in the regulation of sv trafficking and neurotransmitter release, is one of the presynaptic substrates of cdk5, which phosphorylates it in its c-terminal region at ser(549) (site 6) and ser(551) (site 7). Phosphorylation of syni by cdk5 is physiologically regulated and enhances its binding to f-actin.
- PAK1 (Serine/threonine-protein kinase PAK 1) up-regulates the activity of SYN1 by phosphorylation at Ser605 (AGPTRQAsQAGPVPR).
  Evidence (PMID 12237306; Rattus norvegicus, PC-12 cell): Synapsin I is phosphorylated at Ser603 by p21-activated kinases. the Ser603 residue must be one of the pivotal sites for the release
- PAK3 (Serine/threonine-protein kinase PAK 3) up-regulates the activity of SYN1 by phosphorylation at Ser605 (AGPTRQAsQAGPVPR).
  Evidence (PMID 12237306; Rattus norvegicus, PC-12 cell): Synapsin I is phosphorylated at Ser603 by p21-activated kinases. the Ser603 residue must be one of the pivotal sites for the release
- CAMK1 (Calcium/calmodulin-dependent protein kinase type 1) down-regulates the activity of SYN1 by phosphorylation at Ser9 (NYLRRRLsDSNFMAN).
  Evidence (PMID 10571231; in vitro): Synapsin phosphorylation in the A domain, at the only phosphorylation site shared by all synapsins, dissociates synapsins from synaptic vesicles.This site is located in the N-terminal A domain and is a substrate for both PKA and CaM Kinase I
- PKA (protein family: PRKACA, PRKACG, PRKACB) down-regulates the activity of SYN1 by phosphorylation.
  Evidence (PMID 10571231; Homo sapiens, neuron): Synapsins are exclusively localized to synaptic vesicles, which they coat as peripheral membrane proteins; they probably constitute one of the most abundant neuronal PKA substrates. Our study reveals an unexpectedly dynamic state of synapsins in nerve terminals: any changes in PKA or CaM Kinase I activity will modulate the amount of synapsin on synaptic vesicles. PKA Activation Triggers Synapsin Dissociation
- PRKAA1 (5'-AMP-activated protein kinase catalytic subunit alpha-1) down-regulates the activity of SYN1 by phosphorylation at Ser9 (NYLRRRLsDSNFMAN).
  Evidence (PMID 10880969; Homo sapiens): It has been reported that site 1 of syn i can be phosphorylated by pka. Pka-mediated synapsin i ser9 phosphorylation occurs in response to cgs 21680 treatment. Results show that the adenosine a2a receptor agonist, cgs 21680, increases neurotransmitter release, in particular, glutamate and noradrenaline and such response is mediated by protein kinase a activation, which in turn increased synapsin i phosphorylation
- PRKACA (cAMP-dependent protein kinase catalytic subunit alpha) down-regulates the activity of SYN1 by phosphorylation at Ser9 (NYLRRRLsDSNFMAN).
  Evidence (PMID 10571231; in vitro): Synapsin phosphorylation in the A domain, at the only phosphorylation site shared by all synapsins, dissociates synapsins from synaptic vesicles.This site is located in the N-terminal A domain and is a substrate for both PKA and CaM Kinase I
- BHC complex (complex: KDM1A, HDAC1, HDAC2, PHF21A, HMG20B, RCOR1) represses the expression of SYN1 by transcriptional regulation.
  Evidence (PMID 12032298; Homo sapiens, HEK-293 cell): We show that BHC interacts with the promoter of the synapsin gene and mediates its RE1-dependent repression. BHC is recruited to the endogenous synapsin gene.
- KDM5C (Lysine-specific demethylase 5C) represses the expression of SYN1 by transcriptional regulation (indirect).
  Evidence (PMID 31691806; Mus musculus): The KDM5C decrease was associated with a lack of repression of downstream target genes Scn2a, Syn1 and Bdnf in the embryonic brain of Arx-null mice.
- CAMK2G (Calcium/calmodulin-dependent protein kinase type II subunit gamma) acts, with unknown effect, on SYN1 by phosphorylation at Ser568 (PQATRQTsVSGPAPP), Ser605 (AGPTRQAsQAGPVPR).
  Evidence (PMID 3118371): Sites 2 and 3 are serine residues phosphorylated by calcium/calmodulin-dependent protein kinase II.
- PAK (protein family: PAK1, PAK2) acts, with unknown effect, on SYN1 by phosphorylation.
  Evidence (PMID 12237306; Rattus norvegicus; inferred from 70% family members): Recombinant PAK2 could also phosphorylate the Ser9 and Ser551 residues.
- PAK2 (Serine/threonine-protein kinase PAK 2) acts, with unknown effect, on SYN1 by phosphorylation at Ser9 (NYLRRRLsDSNFMAN).
  Evidence (PMID 12237306; Rattus norvegicus): Recombinant PAK2 could also phosphorylate the Ser9 and Ser551 residues.
- UHMK1 (Serine/threonine-protein kinase Kist) acts, with unknown effect, on SYN1 by phosphorylation at Ser438 (GSHGQTPsPGALPLG).
  Evidence (PMID 10880969; Homo sapiens): We also identified a tryptic peptide of synapsin i phosphorylated by kis